Pathway: glyoxylate cycle
Organism: Pseudomonas aeruginosa (strain LESB58)

Class: Carbohydrate metabolism

Sub-pathway: (S)-malate from isocitrate
Step 2 of 2: Malate synthase G, gene glcB (PLES_04781), UniProt B7V467, EC 2.3.3.9
  glyoxylate + acetyl-CoA + H2O = (S)-malate + CoA + H(+) [RHEA:18181]
  Cofactors: Mg(2+)
  Location: Cytoplasm
  Evidence for the pathway: by sequence model
